A biochemical reaction

## Equation
Ephedrine + NAD+ <=> (R)-2-Methylimino-1-phenylpropan-1-ol + NADH + H+

## Compounds
- NAD+ (C00003, C21H28N7O14P2)
- NADH (C00004, C21H29N7O14P2)
- H+ (C00080, H)
- Ephedrine (C01575, C10H15NO)
- (R)-2-Methylimino-1-phenylpropan-1-ol (C04351, C10H13NO)

## Substrate-product pairs
- NAD+ / NADH (RC00001)
- Ephedrine / (R)-2-Methylimino-1-phenylpropan-1-ol (RC00964)

## Pathways
- Biosynthesis of various alkaloids (map00996)
- Metabolic pathways (map01100)
- Biosynthesis of secondary metabolites (map01110)

The reaction described above: (-)-ephedrine:NAD+ 2-oxidoreductase
KEGG reaction R03614

## Enzymes
- ephedrine dehydrogenase (EC 1.5.1.18)

## Cross-references
- RHEA: 16292
